SLFN11 (schlafen family member 11)
Signalling relations curated in SPIKE. Organism: Homo sapiens.

Interacts with: CIAO1 (Y2H) [PMID 17145710]